Relations of Homo sapiens ZNF771 in Comparative Toxicogenomics Database, through Pathway Commons

ZNF771 is affected by Arsenic [PMID 18414638]; Arsenic Trioxide [PMID 15761015, 20458559]; Bisphenol B [PMID 32387340]; Resveratrol [PMID 23557933]; acrylamide [PMID 32763439]; amiodarone [PMID 19774075]; benzo[a]pyrene [PMID 22316170, 27901495, 32234424]; doxorubicin [PMID 29803840]; gallic acid [PMID 34408198]; ribonucleotide; valproic acid [PMID 29154799].